CYP27C1
Organism: Homo sapiens
Identifier: Q4G0S4
Protein name: Cytochrome P450 27C1

Regulation collected from pathway and interaction resources:
FOXA1 (Hepatocyte nuclear factor 3-alpha) regulates transcription of CYP27C1 [HOCOMOCO, PAZAR, DoRothEA confidence C; PMID 21572391]

Intercellular roles and location: intracellular, receptor, transmembrane